PTS system maltose- and glucose-specific EIICB component (malX, b1621, UniProt P19642); also called Maltose and glucose permease IIC component, PTS system maltose- and glucose-specific EIIC component, Maltose- and glucose-specific phosphotransferase enzyme IIB component, PTS system maltose- and glucose-specific EIIB component

Organism: Escherichia coli K-12 MG1655
EC: 2.7.1.208
Location: Cell inner membrane; Multi-pass membrane protein
General function: Involved in protein-N(PI)-phosphohistidine-sugar phosphotransferase activity
Specific function: MalX encodes a phosphotransferase system enzyme II that can recognize glucose and maltose as substrates even though these sugars may not represent the natural substrates of the system

Reactions:
Protein EIIB N(pi)-phospho-L-histidine/cysteine + Sucrose => protein EIIB + sugar phosphate (PMID 22102590)
Protein N(pi)-phospho-L-histidine + Sugar <=> Protein histidine + Sugar phosphate (R03076)
Protein N(pi)-phospho-L-histidine + D-Maltose <=> Protein histidine + Maltose 6'-phosphate

Metabolites:
alpha-D-Glucose; b-D-Glucose; D-Glucose; D-Maltose; Glucose 6-phosphate; Maltose 6'-phosphate; Phosphoenolpyruvic acid; Pyruvic acid; Sucrose

Gene Ontology:
Component: cell part; integral to membrane; intrinsic to membrane; membrane; membrane part
Function: carbohydrate transmembrane transporter activity; cation transmembrane transporter activity; cation:sugar symporter activity; ion transmembrane transporter activity; protein-N(PI)-phosphohistidine-sugar phosphotransferase activity; solute:cation symporter activity; substrate-specific transmembrane transporter activity; sugar:hydrogen symporter activity; transmembrane transporter activity; transporter activity
Process: carbohydrate transport; establishment of localization; phosphoenolpyruvate-dependent sugar phosphotransferase system; transport

References:
PMID 9097039, PMID 9278503, PMID 15919996, PMID 16738553, PMID 1856179, PMID 2670898